P53 is the most important regulator in DNA damage
The molecular mechanisms of increased radiosensitivity of HPV-positive oropharyngeal squamous cell carcinoma (OPSCC): an extensive review. Changxing Liu, et al. J Otolaryngol Head Neck Surg. 2018;47:59. PMC6150985, F2

P53 is the most important regulator in DNA damage. P53 is a substrate for both the ATM and ATR kinases, as well as for CHK1 and CHK2. Phosphorylation of p53 allows its interaction with transcriptional cofactors, transcribes and activates its target genes for extensive cell responses, such as cell cycle arrest, DNA repair, apoptosis and senescence. When DNA damage is difficult to be repaired, it will induce cell apoptosis, senescence, or mitotic catastrophe. The final death pathway depends on the function of checkpoints and the status of p53

Automatic matches of the figure's words to Homo sapiens gene names (unchecked): ATR, ATM, BAX
Automatic matches of the figure's words to Mus musculus gene names (unchecked): Atr, Atm, Bax
